A KEGG ortholog group

Pathways:
Cornified envelope formation (map04382)
Protein digestion and absorption (map04974)

Diseases:
Epidermolysis bullosa, dystrophica (H00587)
Transient bullous dermolysis of the newborn (H00763)
Nonsyndromic congenital nail disorder (H01307)

The ortholog described above: collagen type VII alpha
KEGG ortholog K16628
Symbol: COL7A

Genes in model organisms:
Homo sapiens (human): COL7A1
Mus musculus (house mouse): Col7a1
Rattus norvegicus (rat): Col7a1
Danio rerio (zebrafish): col7a1

Cross-references:
GO: 0030020

References:
Christiano AM et al. Cloning of human type VII collagen. Complete primary sequence of the alpha 1(VII) chain and identification of intragenic polymorphisms. J Biol Chem 269:20256-62 (1994) PMID:8051117
Gordon MK and Hahn RA. Collagens. Cell Tissue Res 339:247-57 (2010) doi:10.1007/s00441-009-0844-4
